Relations of Homo sapiens TUBA3C in Comparative Toxicogenomics Database, through Pathway Commons
Pathway Commons computed the links between genes from records about chemicals. Many just mean that two genes share a chemical or a treatment in the cited papers.

TUBA3C has its expression controlled by ESR2 [PMID 20404318].
TUBA3C has its state changed by AQP7 [PMID 11972053, 32406909]; AQP9 [PMID 11972053, 19341753, 32406909]; AS3MT [PMID 28537708, 32406909]; CTSL [PMID 23968587, 32406909]; GSTO1 [PMID 16930657, 32406909]; PNP [PMID 12928150, 19248796, 32406909]; SLCO1B1 [PMID 16479312, 32406909].
TUBA3C is affected by (-)-demecolcine [PMID 23649840]; 17beta-estradiol [PMID 20404318]; Enterolactone [PMID 19167446]; Selenium [PMID 19244175]; Vincristine [PMID 23649840]; Vitamin E [PMID 19244175]; arsenite(3-) [PMID 32406909]; benzo[a]pyrene [PMID 27901495]; butanal [PMID 26079696]; calcitriol [PMID 21592394]; carbamazepine [PMID 24752500]; cocaine [PMID 12629581]; coumestrol [PMID 19167446]; diclofenac [PMID 24752500]; paracetamol [PMID 22230336]; silicon dioxide [PMID 25351596, 25895662]; sodium arsenite [PMID 28589171]; testosterone [PMID 21592394]; valproic acid [PMID 29154799].
TUBA3C is in a complex with G3BP1.